MNXR200096: reaction in the MetaNetX namespace

Reaction: 9-HEPE + Acceptor + H2O = a reduced two electron carrier + (5Z,8Z,11Z,14Z,17Z)-eicosapentaenoate + O2
Not balanced or not checked.
Compounds:
- 9-HEPE (MNXM1371517; chebi:89570), C20H30O3, charge 0, SMILES CC/C=C\C/C=C\C/C=C\CC(O)/C=C/C=C\CCCC(=O)O
- Acceptor (MNXM8975; keggC:C00028)
- H2O (WATER; mnx:WATER), H2O, charge 0, SMILES [H]O[H]
- a reduced two electron carrier (MNXM36; metacycM:Donor-H2), H4*, charge 0, SMILES [H][*]([H])([H])[H]
- (5Z,8Z,11Z,14Z,17Z)-eicosapentaenoate (MNXM727959; chebi:58562), C20H29O2, charge -1, SMILES CC/C=C\C/C=C\C/C=C\C/C=C\C/C=C\CCCC(=O)[O-]
- O2 (MNXM735438; chebi:15379), O2, charge 0, SMILES O=O

The same reaction in each source database:
- MetaCyc RXN-23515: (5Z,8Z,11Z,14Z,17Z)-icosapentaenoate + dioxygen + a reduced two electron carrier => 9-HEPE + H2O + an oxidized electron carrier
